SynGO synapse annotation of Rac3
GO-CAM causal activity model. Organism: Mus musculus.
Rationale: Figure 3: overexpression of GFP-Rac3 showed localization to dendritic shaft and spines (co-localizatoin with endogenous Homer) in 4DIV hippocampal neurons. Figure 4: double knockout of Rac1 and Rac3 leads to severely impaired postsynapse formation in 4DIV hippocampal neurons, which could be rescued by overexpression of either GFP-Rac3 or GFP-Rac1.. Experimental description: Results, Figure 3 legend: "WT mouse hippocampal neurons transfected at DIV4 with plasmids for GFP (upper panels) or GFP-Rac3 (lower panels) were fixed at DIV14 and immunostained with antibodies specific for GFP (green), presynaptic marker VAMP2 (blue), and postsynaptic marker Homer (red)." The overexpressed Rac3 sequence was also from mouse (i.e. authors knockdown Rac1 and Rac3 in Figure 4 and then overexpress either Rac for partial rescue of the spine-formation phenotype)

Annotated activities:
1. activity of Rac3 [cell-based assay, confocal microscopy, over expression analysis: PMID 31369617]
   occurs in: postsynapse (part of glutamatergic synapse (part of hippocampal formation)) [PMID 31369617]

Gene products: Rac3